Compound: 17-Methylmorphinan
KEGG compound C11788
Also called: N-Methyl morphinan

## Properties
  Formula: C17H23N
  Exact mass: 241.1831
  Mol weight: 241.37

## Cross-references
  CAS: 3882-38-0
  PubChem: 13952
  ChEBI: 7303
  NIKKAJI: J64.745D
